Lipopolysaccharide biosynthesis in an unnamed organism
Subsystem of hp26695 (BioModels MODEL2404260001), a genome-scale metabolic model of an unnamed organism. It holds 7 reactions and 6 genes.
The model assigns no subsystems; reactions are grouped by the KEGG pathway of their KEGG reaction, so a group may be only a fragment of its pathway.

reaction | equation | compartment | EC | gene rule | PMID
D-glycero-D-manno-hepose 1-phosphate adenyltransferase | D-Glycero-D-manno-heptose 1-phosphate + ATP C10H12N5O13P3 → ADP-D-glycero-D-manno-heptose + Diphosphate | cytosol | 2.7.7.70 | hldE | -
D-glycero-D-manno-heptose 7-phosphate kinase | D-Glycero-D-manno-heptose 7-phosphate + ATP C10H12N5O13P3 → D-Glycero-D-manno-heptose 1,7-bisphosphate + ADP C10H12N5O10P2 + H+ | cytosol | 2.7.1.167 | hldE | -
3-deoxy -D-manno-octulosonic -acid 8-phosphate synthase | D-Arabinose 5-phosphate + H2O + Phosphoenolpyruvate → 3-Deoxy-D-manno-octulosonate 8-phosphate + Phosphate | cytosol | 2.5.1.55, 4.1.2.16 | kdsA | -
3-deoxy-manno-octulosonate-8-phosphatase | 3-Deoxy-D-manno-octulosonate 8-phosphate + H2O → 3-Deoxy-D-manno-2-octulosonate + Phosphate | cytosol | 3.1.3.45 | HP1570 | -
3-deoxy-manno-octulosonate cytidylyltransferase | 3-Deoxy-D-manno-2-octulosonate + CTP C9H12N3O14P3 → CMP-3-deoxy-D-manno-octulosonate + Diphosphate + H+ | cytosol | 2.7.7.38 | kdsB | -
3-deoxy-d-manno-octulosonic-acid transferase | Lipid IVA + CMP-3-deoxy-D-manno-octulosonate → CMP + H+ + KDO-lipid IV(A) HP | cytosol | 2.4.99.12 | HP0957 | -
Tetraacyldisaccharide 4'-kinase | ATP C10H12N5O13P3 + LipidA HP → Lipid IVA + ADP C10H12N5O10P2 | cytosol | 2.7.1.130 | lpxK | -

Genes: hldE, kdsB, HP1570, kdsA, lpxK, HP0957